A human signalling or metabolic network element (an asterisk marks a variant)

Definition
K1 -> PLCG2

Steps
1) K1 activates PLCG2.

Perturbants
- K21669 (K1)  K1; KSHV protein K1

Genes
- PLCG2; phospholipase C gamma 2 (GeneID 5336)

Name of this network: KSHV K1 to PLCG-calcineurin signaling pathway
KEGG network element N00180, Homo sapiens
Type: Pathogen

Network maps
- Calcium signaling (cancer) (nt06220)
- Kaposi sarcoma-associated herpesvirus (KSHV) (nt06164)

Pathways
- Kaposi sarcoma-associated herpesvirus infection (hsa05167)

Diseases
- Kaposi sarcoma (H00041)

References
- Sousa-Squiavinato AC et al. Biology and oncogenicity of the Kaposi sarcoma herpesvirus K1 protein. Rev Med Virol 25:273-85 (2015) doi:10.1002/rmv.1843
- Abere B and Schulz TF. KSHV non-structural membrane proteins involved in the activation of intracellular signaling pathways and the pathogenesis of Kaposi's sarcoma. Curr Opin Virol 20:11-19 (2016) doi:10.1016/j.coviro.2016.07.008
- Wang L et al. Immortalization of primary endothelial cells by the K1 protein of Kaposi's sarcoma-associated herpesvirus. Cancer Res 66:3658-66 (2006) doi:10.1158/0008-5472.CAN-05-3680
- Hogan PG et al. Transcriptional regulation by calcium, calcineurin, and NFAT. Genes Dev 17:2205-32 (2003) doi:10.1101/gad.1102703
